Tetrahydrofolate interconversion in Mesoplasma florum (strain ATCC 33453 / NBRC 100688 / NCTC 11704 / L1) (Acholeplasma florum)

Class: One-carbon metabolism

Member: Bifunctional protein FolD, gene folD (Mfl167), UniProt Q6F1V0, EC 1.5.1.5, 3.5.4.9
  (6R)-5,10-methylene-5,6,7,8-tetrahydrofolate + NADP(+) = (6R)-5,10-methenyltetrahydrofolate + NADPH [RHEA:22812]
  (6R)-5,10-methenyltetrahydrofolate + H2O = (6R)-10-formyltetrahydrofolate + H(+) [RHEA:23700]
  Function: Catalyzes the oxidation of 5,10-methylenetetrahydrofolate to 5,10-methenyltetrahydrofolate and then the hydrolysis of 5,10-methenyltetrahydrofolate to 10-formyltetrahydrofolate.
  Evidence for the pathway: by sequence model
Member: Serine hydroxymethyltransferase, gene glyA (Mfl106), UniProt Q6F211, EC 2.1.2.1
  (6R)-5,10-methylene-5,6,7,8-tetrahydrofolate + glycine + H2O = (6S)-5,6,7,8-tetrahydrofolate + L-serine [RHEA:15481]
  Cofactors: pyridoxal 5'-phosphate
  Location: Cytoplasm
  Evidence for the pathway: by sequence model
